CENPB
Organism: Homo sapiens
Source: Lambert2018, binding domain

Members (11):
- CENPB, CENPBD1P, JRK, JRKL, TIGD1, TIGD2, TIGD3, TIGD4, TIGD5, TIGD6, TIGD7